# chitin deacetylase
EC 3.5.1.41
Class: Hydrolases > Acting on carbon-nitrogen bonds, other than peptide bonds > In linear amides
Systematic name: chitin amidohydrolase

Reaction:
  chitin + H2O = chitosan + acetate

Reactions in KEGG:
  Chitin + n H2O <=> Chitosan + n Acetate (R02333)
  beta-1,4-Poly-N-acetyl-D-glucosamine + n H2O <=> Chitosan + n Acetate (R06241)

Substrates:
  chitin; H2O

Products:
  chitosan; acetate

Pathways:
  Amino sugar and nucleotide sugar metabolism (map00520)
  Metabolic pathways (map01100)

Comment:
  Hydrolyses the N-acetamido groups of N-acetyl-D-glucosamine residues in chitin.

Orthologs:
  chitin deacetylase (K01452): budding yeast CDA1, CDA2

History:
  EC 3.5.1.41 created 1976

References:
  Araki Y and Ito E. A pathway of chitosan formation in Mucor rouxii: enzymatic deacetylation of chitin. Biochem Biophys Res Commun 56:669-75 (1974) PMID:4826874
